00290 - Valine, leucine and isoleucine biosynthesis in Parageobacillus thermoglucosidasius
Subsystem of Parageobacillus thermoglucosidasius NCIMB 11955 genome-scale model (BioModels BIOMD0000001084), a genome-scale metabolic model of Parageobacillus thermoglucosidasius. It holds 19 reactions and 16 genes.

1. pyruvate:pyruvate acetaldehydetransferase (decarboxylating), EC 2.2.1.6
   2 Pyruvate + H+ → (S)-2-Acetolactate + CO2  (cytosol)
   Genes: RTMO02716 or RTMO00549 or RTMO02719
   Rhea 25249; KEGG R00226; MetaNetX MNXR95271

2. (R)-2,3-dihydroxy-3-methylbutanoate:NADP+ oxidoreductase (isomerizing), EC 1.1.1.86, 1.1.1.383
   (R)-2,3-Dihydroxy-3-methylbutanoate + NADP+ ⇌ (S)-2-Acetolactate + NADPH + 2 H+  (cytosol)
   Genes: RTMO02720
   Rhea 22068; KEGG R04439; MetaNetX MNXR97523

3. L-threonine ammonia-lyase (2-oxobutanoate-forming), EC 4.3.1.19
   L-Threonine → Ammonium + 2-Oxobutanoate  (cytosol)
   Genes: RTMO03186 or RTMO00786 or RTMO02095 or RTMO05351
   Rhea 22108; KEGG R00996; MetaNetX MNXR104714

4. pyruvate:2-oxobutanoate acetaldehydetransferase (decarboxylating), EC 2.2.1.6
   Pyruvate + 2 H+ + 2-Oxobutanoate → (S)-2-Aceto-2-hydroxybutanoate + CO2  (cytosol)
   Genes: RTMO00549 or RTMO02719 or RTMO02716
   Rhea 27654; KEGG R08648; MetaNetX MNXR95260

5. (S)-2-Aceto-2-hydroxybutanoate:NADP+ oxidoreductase (isomerizing), EC 5.4.99.3
   (S)-2-Aceto-2-hydroxybutanoate ⇌ (R)-3-Hydroxy-3-methyl-2-oxopentanoate + H+  (cytosol)
   Genes: RTMO02720
   Rhea 25404; KEGG R05069; MetaNetX MNXR100903

6. (R)-2,3-Dihydroxy-3-methylpentanoate:NADP+ oxidoreductase (isomerizing), EC 1.1.1.86
   (R)-3-Hydroxy-3-methyl-2-oxopentanoate + NADPH + 2 H+ → (R)-2,3-Dihydroxy-3-methylpentanoate + NADP+  (cytosol)
   Genes: RTMO02720
   KEGG R05068; MetaNetX MNXR100905

7. (R)-2,3-Dihydroxy-3-methylpentanoate hydro-lyase, EC 4.2.1.9
   (R)-2,3-Dihydroxy-3-methylpentanoate → H2O + (S)-3-Methyl-2-oxopentanoic + H+  (cytosol)
   Genes: RTMO01987
   Rhea 27694; KEGG R05070; MetaNetX MNXR97359

8. L-Isoleucine:2-oxoglutarate aminotransferase, EC 2.6.1.42
   L-Glutamate + (S)-3-Methyl-2-oxopentanoic ⇌ 2-Oxoglutarate + L-Isoleucine  (cytosol)
   Genes: RTMO02713
   Rhea 24801; KEGG R02199; MetaNetX MNXR96228

9. L-Valine:2-oxoglutarate aminotransferase, EC 2.6.1.42
   3-Methyl-2-oxobutanoic + L-Glutamate ⇌ L-Valine + 2-Oxoglutarate  (cytosol)
   Genes: RTMO02713
   Rhea 24813; KEGG R01214; MetaNetX MNXR96230

10. L-valine:NAD+ oxidoreductase(deaminating), EC 1.4.1.23
   H2O + L-Valine + NAD+ → Ammonium + 3-Methyl-2-oxobutanoic + NADH + H+  (cytosol)
   Genes: RTMO01154
   Rhea 30763; KEGG R01434; MetaNetX MNXR105183

11. acetyl-CoA:3-methyl-2-oxobutanoate C-acetyltransferase (thioester-hydrolysing, carboxymethyl-forming), EC 2.3.3.13
   H2O + 3-Methyl-2-oxobutanoic + Acetyl-CoA → CoA + H+ + (2S)-2-Isopropylmalate  (cytosol)
   Genes: RTMO02722
   Rhea 21524; KEGG R01213; MetaNetX MNXR100879

12. 2-Isopropylmalate hydro-lyase, EC 4.2.1.33
   (2S)-2-Isopropylmalate ⇌ H2O + 2-Isopropylmaleate  (cytosol)
   Genes: RTMO03038 or RTMO03037
   Rhea 16293; KEGG R03968; MetaNetX MNXR100826

13. 3-Isopropylmalate hydro-lyase, EC 4.2.1.33
   H2O + 2-Isopropylmaleate ⇌ (2R,3S)-3-Isopropylmalate  (cytosol)
   Genes: RTMO03037 or RTMO03038
   Rhea 10676; KEGG R04001; MetaNetX MNXR100827

14. (2R,3S)-3-isopropylmalate:NAD+ oxidoreductase, EC 1.1.1.85
   NAD+ + (2R,3S)-3-Isopropylmalate → NADH + H+ + (2S)-2-Isopropyl-3-oxosuccinate  (cytosol)
   Genes: RTMO02723
   Rhea 10892; KEGG R04426; MetaNetX MNXR100878

15. 3-isopropylmalate dehydrogenase, EC 1.1.1.85
   H+ + (2S)-2-Isopropyl-3-oxosuccinate → CO2 + 4-Methyl-2-oxopentanoate  (cytosol)
   Genes: RTMO05953
   Rhea 25078; KEGG R01652; MetaNetX MNXR102180

16. L-Leucine:2-oxoglutarate aminotransferase, EC 2.6.1.6, 2.6.1.42
   4-Methyl-2-oxopentanoate + L-Glutamate → L-Leucine + 2-Oxoglutarate  (cytosol)
   Genes: RTMO02713
   Rhea 18321; KEGG R01090; MetaNetX MNXR96229

17. L-leucine:NAD+ oxidoreductase (deaminating), EC 1.4.1.9
   H2O + L-Leucine + NAD+ → Ammonium + 4-Methyl-2-oxopentanoate + NADH + H+  (cytosol)
   Genes: RTMO01154
   Rhea 12220; KEGG R01088; MetaNetX MNXR101096

18. L-Isoleucine:NAD+ oxidoreductase(deaminating), EC 1.4.1.9
   H2O + L-Isoleucine + NAD+ → Ammonium + (S)-3-Methyl-2-oxopentanoic + NADH + H+  (cytosol)
   Genes: RTMO01154
   Rhea 32959; KEGG R02196; MetaNetX MNXR107368

19. (R)-2,3-Dihydroxy-3-methylbutanoate hydro-lyase, EC 4.2.1.9
   (R)-2,3-Dihydroxy-3-methylbutanoate → H2O + 3-Methyl-2-oxobutanoic + H+  (cytosol)
   Genes: RTMO01987
   Rhea 24809; KEGG R04441; MetaNetX MNXR97358

Genes: RTMO02716, RTMO00549, RTMO02719, RTMO03186, RTMO00786, RTMO02095, RTMO05351, RTMO01154, RTMO02713, RTMO02722, RTMO05953, RTMO03038, RTMO03037, RTMO02723, RTMO02720, RTMO01987